Organism: Homo sapiens

Components:
CEP290 (Centrosomal protein of 290 kDa, UniProt O15078)
IQCB1 (IQ calmodulin-binding motif-containing protein 1, UniProt Q15051)

Disease: Senior-Loken syndrome (SLSN) is a very rare autosomal recessive oculo-renal disease characterized by the association of nephronophthisis (NPHP), a chronic kidney disease, with retinal dystrophy. [ Orphanet : 3156 ]; Joubert syndrome (JS) is characterized by congenital malformation of the brainstem and agenesis or hypoplasia of the cerebellar vermis leading to an abnormal respiratory pattern, nystagmus, hypotonia, ataxia, and delay in achieving motor milestones. [ Orphanet : 475 ]
Evidence: physical interaction evidence used in manual assertion (ECO:0000353); intact:EBI-11708575
References: PMID 28401750

Complex: CEP290-NPHP5 transition zone complex
Complex Portal accession: CPX-2536
Also called: NHPH5-NHPH6 complex

Part of the transition zone, a barrier located at the base of cilia which separates the interior and exterior of cilia. The transition zone is characterized by Y-shaped structures that span from the axoneme to the ciliary membrane and comprises of the MKS (CPX-2531) and NPHP (CPX-2806) modules. CEP290 binding blocks the calmodulin binding of NPHP5 and promotes the recruitment of NPHP5 to the transition zone, enabling ciliary gating, the selective import and export of molecules.

Gene Ontology: protein localization to ciliary transition zone (GO:1904491); ciliary transition zone (GO:0035869)